Regulon: alsR regulon
Species: Escherichia coli K-12 MG1655
Database: CoryneRegNet 7
Regulator gene: b4089, DNA-binding transcriptional repressor AlsR

Repressed targets (6):
- rpiB (b4090), allose-6-phosphate isomerase/ribose-5-phosphate isomerase B: experimental (RegulonDB)
Operon starting at b4089
  - alsR (b4089), DNA-binding transcriptional repressor AlsR: experimental (RegulonDB)
  - alsB (b4088), D-allose ABC transporter periplasmic binding protein: experimental (RegulonDB)
  - alsE (b4085), D-allulose-6-phosphate 3-epimerase: experimental (RegulonDB)
  - alsA (b4087), D-allose ABC transporter ATP binding subunit: experimental (RegulonDB)
  - alsC (b4086), D-allose ABC transporter membrane subunit: experimental (RegulonDB)
